MNXR190587: Adenosine kinase

Reaction: GDP + H(+) + AMP = GTP + adenosine
Mass and charge balanced.
Compounds:
- GDP (MNXM1103285; chebi:58189), C10H12N5O11P2, charge -3, SMILES NC1=NC2=C(N=CN2[C@@H]2O[C@H](COP(=O)([O-])OP(=O)([O-])[O-])[C@@H](O)[C@H]2O)C(=O)N1
- H(+) (MNXM1; mnx:PROTON), H, charge 1, SMILES [H+]
- AMP (MNXM728294; chebi:456215), C10H12N5O7P, charge -2, SMILES NC1=NC=NC2=C1N=CN2[C@@H]1O[C@H](COP(=O)([O-])[O-])[C@@H](O)[C@H]1O
- GTP (MNXM1103553; chebi:37565), C10H12N5O14P3, charge -4, SMILES NC1=NC2=C(N=CN2[C@@H]2O[C@H](COP(=O)([O-])OP(=O)([O-])OP(=O)([O-])[O-])[C@@H](O)[C@H]2O)C(=O)N1
- adenosine (MNXM1105760; chebi:16335), C10H13N5O4, charge 0, SMILES NC1=NC=NC2=C1N=CN2[C@@H]1O[C@H](CO)[C@@H](O)[C@H]1O

The same reaction in each source database:
- BiGG ADNK3 (Adenosine kinase): AMP C10H12N5O7P + GDP C10H12N5O11P2 + H+ = Adenosine + GTP C10H12N5O14P3
- Rhea 52532: adenosine + GTP = GDP + AMP + H(+)
- ModelSEED rxn10768 (adenosine kinase; ADNK3): GTP + Adenosine = AMP + GDP + H+
- VMH ADNK3: Adenosine + GTP => h + AMP + GDP
